EC 3.1.26.5: ribonuclease P (BRENDA) (part 6 of 16)
Reaction: endonucleolytic cleavage of RNA, removing 5'-extranucleotides from tRNA precursor

Cofactors:
- RNase P RNA is capable of cleaving its substrate in vitro in the absence of any protein cofactor; Homo sapiens [Kirsebom 2009]
- the protein component C5 acts as a cofactor for the catalytic M1 RNA subunit that processes the 5' leader sequence of precursor tRNA. Rpp29, a conserved protein subunit of human RNase P, can substitute for C5 protein in reconstitution assay of M1 RNA activity. Distinct protein folds in two unrelated protein cofactors can facilitate transition from RNA-based to ribonucleoprotein-based catalysis by RNase P; Escherichia coli [Sharin 2005]

Metals and ions:
- Ca2+ and Mn2+ cannot substitute for Mg2+; Homo sapiens [Mann 2003]
- Mg2+ is not required for activity; Spinacia oleracea [Thomas 2000a]
- Mn2+, Co2+, Ni2+, Cu2+, Au3+, Pb2+, La3+, Pr3+, Sm3+, Gd3+, Dy3+, Yb3+, and Lu3+ are able to bind to RNase P but are not specific proxies for Mg2+; Geobacillus stearothermophilus [Kazantsev 2009]
- at least 2 metal ions per enzyme molecule, one catalytically and one structurally important, interactions of divalent metal cations at the pro-Rp and ProSp non-bridging phosphate oxygens with nucleotide A67 in the universally conserved helix p4 are essential for the folding and function of the enzymes' catalytic RNA component, interaction kinetics; Escherichia coli [Christian 2002a]
- at least half-maximal activity at 1 M ammonium acetate; Methanothermobacter thermautotrophicus [Andrews 2001]
- catalysis of pre-tRNA cleavage by RNase P requires at least one divalent cation capable of forming inner-sphere coordination, such as Mg2+, Mn2+, Zn2+ or Ca2+; Bacillus subtilis [Hsieh 2010]
- divalent metal cations are essential; Cyanophora paradoxa, Bacillus subtilis, Mus musculus, Escherichia coli, Homo sapiens, Trypanosoma sp., Leishmania sp. [Gopalan 2002]
- divalent metal cations are essential for catalysis and stabilize the enzyme conformation and subunit interaction; Bacillus subtilis, Escherichia coli [Harris 2003]
- divalent metal ions are absolutely required, reduced activity with Ca2+; Bacteria, Bacillus subtilis, Homo sapiens, Saccharomyces cerevisiae [Xiao 2001]
- divalent metal ions are important cofactors for the catalytic reaction and for substrate binding at the conserved loops CR-II and CR-III in proximity to the substrate aminoacyl stem; Escherichia coli [Xiao 2002]
- divalent metal ions are important cofactors for the catalytic reaction and for substrate binding at the conserved loops CR-II and CR-III in proximity to the substrate aminoacyl stem, enhancement of substrate affinity by 1000fold; Bacillus subtilis [Xiao 2002]
- divalent metal ions are important cofactors for the reaction; Cyanophora paradoxa, Homo sapiens, Saccharomyces cerevisiae, Methanothermobacter thermautotrophicus [Xiao 2002]
- enzyme is dependent on divalent metal ions; Escherichia coli [Christian 2002b]
- enzyme is dependent on divalent metal ions, enzyme contains a metal binding loop; Staphylococcus aureus, Bacillus subtilis [Christian 2002b]
- optimal ionic strength at 800 mM ammonium acetate at 60°C; Methanocaldococcus jannaschii [Andrews 2001]
- requires a monovalent and a divalent cation for activity; Escherichia coli, Rattus norvegicus [Robertson 1972, Jayanthi 1992]
- Ca2+ (Ca2+ can replace Mg2+); Homo sapiens [Kirsebom 2009]
- Ca2+ (Mg2+, Ca2+, Sr2+, and, to a lesser extent, Mn2+ can perform the electrostatic shielding function and preserve the structural properties of the two RNA molecules necessary to keep the substrate and enzyme in appropriate conformations); Escherichia coli [Guerrier-Takada 1986]
- Ca2+ (a divalent cation stabilizes the active conformation of the RNase P-pre-tRNA complex, a role for an inner-sphere metal ion, Mg2+ or Ca2+, in the enzyme. Structural changes that occur upon binding Ca(II) to the ES complex are determined by time-resolved FRET measurements of the distances between donor/acceptor fluorophores introduced at specific locations on the P protein and pre-tRNA 5' leader. The value of KD,obs has an apparent hyperbolic dependence on the concentration of calcium with an apparent dissociation constant for Ca(II) of 0.04 mM); Bacillus subtilis [Hsieh 2010]
- Ca2+ (activates); Bacillus subtilis [Koutmou 2011]
- Ca2+ (metal-stabilized conformational change in RNase P that accompanies substrate binding and is essential for efficient catalysis); Bacillus subtilis [Koutmou 2011]
- Ca2+ (much less efficiently than Mg2+ or Mn2+); Aquifex aeolicus [Marszalkowski 2008]
- Ca2+ (presence of the protein cofactor increases and equalized substrate affinity and abolishes the substrate affinity differences seen for Escherichia coli relative to Bacillus subtilis P RNA); Escherichia coli [Cuzic-Feltens 2009]
- Ca2+ (presence of the protein cofactor increases and equalizes substrate affinity and abolishes the substrate affinity differences seen for Escherichia coli relative to Bacillus subtilis P RNA); Bacillus subtilis [Cuzic-Feltens 2009]
- Ca2+ (stabilizes RNase P folding and substrate binding with little activation of catalytic activity. Affinity of RNase P for A(-4) pre-tRNA increases 4fold as the Ca2+ concentration increases from 2 mM to 5 mM. Affinity for the G(-4) substrate increases 65fold over the same range); Bacillus subtilis [Koutmou 2010a]
- Ca2+ (suppresses enzyme activity, but supports RNA folding and substrate binding, used for binding assays); Bacillus subtilis [Christian 2002b]
- Ca2+ (time courses for fluorescein-labeled pre-tRNA binding to RNase P are biphasic in the presence of both Ca2+ and Mg2+II, requiring a minimal two-step association mechanism. With Ca2+, pre-tRNA cleavage is slow); Bacillus subtilis [Hsieh 2009b]
- Cd2+ (changes the cleavage pattern); Bacillus subtilis, Escherichia coli [Harris 2003]
- Co2+ (activates); Arabidopsis thaliana [Howard 2015]
- Cs+ (less effective in activation than K+); Homo sapiens [Doersen 1985]
- Cs+ (supports activity at 100-200 mM); Rattus norvegicus [Jayanthi 1992]
- Cu2+ (changes the cleavage pattern); Bacillus subtilis, Escherichia coli [Harris 2003]
- K+; Homo sapiens, Schizosaccharomyces pombe, Escherichia coli [Pace 1990, Koski 1976, Doersen 1985]
- K+ (maximal activity at 0.1-0.2 M); Schizosaccharomyces pombe [Kline 1981]
- K+ (monovalent cation required, K+ is most effective); Gallus gallus [Bowman 1980]
- K+ (monovalent cation required: Na+, K+ or NH4+); Homo sapiens [Koski 1976]
- K+ (optimal activity at 0.3-1 M NH4Cl or KCl); Bacillus subtilis [Pace 1990]
- K+ (optimal activity at 150-200 mM KCl); Rattus norvegicus [Jayanthi 1992]
- K+ (optimal activity in presence of 5 mM KCl or 10 mM NH4Cl); Dictyostelium discoideum [Stathopoulos 1995]
- K+ (optimal concentration 40-60 mM); Aspergillus nidulans [Lee 1996]
- K+ (stimulates at less than 30 mM); Homo sapiens [Rossmanith 1998]
- KCl (activates, best at 200 mM); Thermotoga maritima [Paul 2001a]
- KCl (optimal concentration: 200 mM); Thermotoga maritima [Paul 2001b]
- Li+ (less effective in activation than K+); Homo sapiens [Doersen 1985]
- Mg2+; Haloferax volcanii, Homo sapiens, Escherichia coli, Trypanosoma brucei, Aquifex aeolicus, Methanothermobacter thermautotrophicus, Pyrococcus furiosus, Methanocaldococcus jannaschii [Altman 1989a, Pace 1990, Lawrence 1987, Salavati 2001, Marszalkowski 2008, Braennvall 2007, Altman 2007, Kawamoto 2008]
- Mg2+ (10 mM is optimal for the holoenzyme); Escherichia coli [McClain 2010a]
- Mg2+ (10-15 mM required for optimal activity); Aspergillus nidulans [Lee 1996]
- Mg2+ (5-10 mM required); Bacillus subtilis, Escherichia coli [Guerrier-Takada 1983]
- Mg2+ (60 mM is optimal for the holoenzyme); Bacillus subtilis [McClain 2010a]
- Mg2+ (Mg2+, Ca2+, Sr2+, and, to a lesser extent, Mn2+ can perform the electrostatic shielding function and preserve the structural properties of the two RNA molecules necessary to keep the substrate and enzyme in appropriate conformations); Escherichia coli [Guerrier-Takada 1986]
- Mg2+ (a divalent cation stabilizes the active conformation of the RNase P-pre-tRNA complex, a role for an inner-sphere metal ion, Mg2+ or Ca2+, in the enzyme. A second, lower affinity Mg(II) activates cleavage catalyzed by the enzyme); Bacillus subtilis [Hsieh 2010]
- Mg2+ (absolutely required, optimal at about 10 mM, for catalysis and substrate shape recognition, influences substrate binding affinity); Escherichia coli [Ando 2003]
- Mg2+ (absolutely required, optimal at about 20 mM, for catalysis and substrate shape recognition, influences substrate binding affinity); Bacillus subtilis [Ando 2003]
- Mg2+ (activates, the enzyme requires at least two Mg2+ ions for optimal catalysis. Mg2+ ions bind cooperatively to PRORP1); Arabidopsis thaliana [Howard 2015]
- Mg2+ (assay buffer); Escherichia coli [Li 2010]
- Mg2+ (best metal ion, required for folding of the RNA, for binding of protein and substrate, and for catalytic activity); Staphylococcus aureus, Bacillus subtilis, Escherichia coli [Christian 2002b]
- Mg2+ (can substitute for the C5 protein as a cofactor, since M1 RNA alone can carry out the catalytic reaction in the buffer that contains more than 20 mM Mg2+); Escherichia coli [Altman 1989a]
- Mg2+ (coordination to nucleotide A67 of the enzymes RNA); Escherichia coli [Christian 2002a]
- Mg2+ (dependent on); Escherichia coli [Fujimoto 2008]
- Mg2+ (dependent on, at least half-maximal activity between 8-80 mM); Methanothermobacter thermautotrophicus [Andrews 2001]
- Mg2+ (dependent on, binds to the pro-Rp nonbridging oxygen of the scissile bond, coordination); Saccharomyces cerevisiae [Thomas 2000b]
- Mg2+ (dependent on, optimal at 2-10 mM); Methanocaldococcus jannaschii [Andrews 2001]
- Mg2+ (dependent on, the optimum is at 5 mM MgCl2, when reactions are carried out at pH 7.5 and 37°C); Homo sapiens [Vourekas 2009]
- Mg2+ (enzymatic activity depends on the presence of divalent metal ions such as Mg2+); Bacillus subtilis, Homo sapiens, Chlamydia sp. [Kirsebom 2009]
- Mg2+ (essential); Bacillus subtilis [Berchanski 2008]
- Mg2+ (essential for activity, the ribozyme prefers the wild type pre-tRNA (A7) substrate at low Mg2+); Escherichia coli [Suwa 2009]
- Mg2+ (for the LNA variant, parallel pathways leading to cleavage at the c0 and m+1 sites have different pH profiles, with a higher Mg2+ requirement for c0 versus m+1 cleavage. The strong catalytic defect for LNA and 2'-OCH3 supports a model where the extra methylene (LNA) or methyl group (2'-OCH3) causes a steric interference with a nearby bound catalytic Mg2+ during its recoordination on the way to the transition state for cleavage. Presence of the protein cofactor suppresses the ground state binding defects, but not the catalytic defects); Escherichia coli [Cuzic-Feltens 2009]
- Mg2+ (high activation); Bacteria, Bacillus subtilis, Homo sapiens [Xiao 2001]
- Mg2+ (high activation, specific for); Saccharomyces cerevisiae [Xiao 2001]
- Mg2+ (interaction with the helix P4); Bacillus subtilis, Escherichia coli [Harris 2003]
- Mg2+ (is the most effective cofactor, can be replaced by Mn2+); Homo sapiens [Rossmanith 1998]
- Mg2+ (maximally active at 2.5-30 mM MgCl2); Methanocaldococcus jannaschii [Andrews 1999]
- Mg2+ (metal-stabilized conformational change in RNase P that accompanies substrate binding and is essential for efficient catalysis); Bacillus subtilis [Koutmou 2011]
- Mg2+ (mitochondrial RNase P requires divalent metal ions, preferably Mg2+, for cleavage); Homo sapiens [Holzmann 2009]
- Mg2+ (optimal 120 mM); Pyrococcus furiosus [Tsai 2006]
- Mg2+ (optimal 120 mM RNase P RNA + RNase P protein 21 + RNase P protein 29); Pyrococcus furiosus [Tsai 2006]
- Mg2+ (optimal 30 mM); Pyrococcus furiosus [Tsai 2006]
- Mg2+ (optimal 500 mM); Pyrococcus furiosus [Tsai 2006]
- Mg2+ (optimal activity at 1 mM MgCl2); Rattus norvegicus [Jayanthi 1992]
- Mg2+ (optimal activity at 20-200 mM MgCl2); Bacillus subtilis [Pace 1990]
- Mg2+ (optimal activity at 5 mM); Homo sapiens [Koski 1976]
- Mg2+ (optimal activity in presence of 5 mM MgCl2); Dictyostelium discoideum [Stathopoulos 1995]
- Mg2+ (optimal at 5-10 mM for the holoenzyme, the RNA subunit alone is active only at 100 mM MgCl2); Thermotoga maritima [Paul 2001a]
- Mg2+ (optimal concentration for RNase P RNA activity is 250 mM MgCl2); Prochlorothrix hollandica [Fingerhut 1998]
- Mg2+ (optimal concentration is 55 mM); Haloferax volcanii [Lawrence 1987]
- Mg2+ (optimal concentration: 60-90 mM); Bacillus subtilis [Gardiner 1985]
- Mg2+ (optimally at 7.5 mM); Saccharolobus solfataricus [Darr 1990]
- Mg2+ (potential catalytic transition state structure including 3 required divalent metal ions, coordinated to nonbinding phosphate group oxygens); Bacillus subtilis, Escherichia coli [Kurz 2000]
- Mg2+ (preferred metal ion, absolutely required); Cyanophora paradoxa, Bacillus subtilis, Escherichia coli, Homo sapiens, Saccharomyces cerevisiae, Methanothermobacter thermautotrophicus [Xiao 2002]
- Mg2+ (replacement, deletion, or insertion (except at G63G64) of bases of the J3/4 domain of Escherichia coli ribonuclease P, can be compensated for by the presence of a high concentration of magnesium ions above 20 mM); Escherichia coli [Tanaka 2004]
- Mg2+ (required); Escherichia coli, Homo sapiens, Gallus gallus, Methanothermobacter thermautotrophicus, Saccharomyces cerevisiae, Dictyostelium discoideum, Pyrococcus horikoshii, Ostreococcus tauri, Pyrococcus furiosus, Pyrobaculum sp., Solanum tuberosum, Bacillus subtilis, Thermus thermophilus, Aquifex aeolicus [Altman 1989a, Koski 1976, Doersen 1985, Bowman 1980, Li 2009, Hsieh 2009a, Stamatopoulou 2010, Hara 2011, Lai 2011, Sinapah 2011, McClain 2010b, Yandek 2013, Singh 2013, Bai 2012, Goessringer 2012, Zeng 2012, Jiang 2012]
- Mg2+ (required at a concentration of at least 2 mM); Schizosaccharomyces pombe [Kline 1981]
- Mg2+ (required for activation); Escherichia coli, Pyrococcus horikoshii [Honda 2010]
- Mg2+ (required for activity); Escherichia coli [Cuzic 2008]
- Mg2+ (required for catalysis); Bacillus subtilis [Cuzic-Feltens 2009]
- Mg2+ (required for efficient cleavage at the correct position. Essential for the folding of the active conformation of RNase P RNA); Escherichia coli [Kirsebom 1999]
- Mg2+ (required for folding, substrate binding, and catalysis); Geobacillus stearothermophilus [Kazantsev 2009]
- Mg2+ (required for formation of the Pop6-Pop7-RNA complex); Saccharomyces cerevisiae [Perederina 2010]
- Mg2+ (required for hyperprocessing reaction, at about 10 mM); Escherichia coli [Ando 2002]
- Mg2+ (required, optimal cleavage at 20 mM for the reconstituted mini-enzyme, reduced activity at 40-100 mM, the wild-type enzyme shows no activity at 100 mM); Homo sapiens [Mann 2003]
- Mg2+ (required, the active site includes at least two metal ions, RNA U52 nucleotide binds a metal ion at the active site); Thermotoga maritima [Reiter 2012]
- Mg2+ (required, the requirement of Mg2+ for catalysis varies with the substrate. Deletion of the S-domain changes the Mg2+ requirement); Escherichia coli [Wu 2012]
- Mg2+ (significant association of Mg2+ ions at the P4 major groove of RNase P near the flexible pivot point (A5, G22, and G23)); Bacillus subtilis [Koutmou 2010b]
- Mg2+ (strict requirement for a divalent cation, Mg2+ or Mn2+. Hexacoordinated Mg2+ binds to the catalytic site on M1 RNA); Salmonella enterica subsp. enterica serovar Typhimurium, Bacillus subtilis, Escherichia coli [Cech 1986]
- Mg2+ (the RNA component alone shows activity on pre-tRNAala substrate at high magnesium concentrations (50 mM). The RNA and protein components associate together to manifest catalytic activity at low magnesium concentrations (20 mM)); Mycobacterium tuberculosis [Singh 2016]
- Mg2+ (the RNA subunit requires 20 mM Mg2+ for optimal activity); Clostridium sporogenes [Roselli 1990]
- Mg2+ (the bulge stem-loop structure containing J3/4 and helix P4 is involved in the interaction with Mg2+ ions important for catalysis); Pyrococcus horikoshii [Terada 2007]
- Mg2+ (the only metal ion that can act as cofactor for activity of M1 RNA); Escherichia coli [Guerrier-Takada 1986]
- Mg2+ (time courses for fluorescein-labeled pre-tRNA binding to RNase P are biphasic in the presence of both Ca2+ and Mg2+II, requiring a minimal two-step association mechanism. Cleavage rate constants are significantly higher in the presence of the physiologically important metal cofactor magnesium); Bacillus subtilis [Hsieh 2009b]
- MgCl2 (optimal activity at 5 mM); Thermotoga maritima [Paul 2001b]
- Mn2+; Homo sapiens, Aquifex aeolicus [Altman 1989a, Marszalkowski 2008]
- Mn2+ (Mg2+, Ca2+, Sr2+, and, to a lesser extent, Mn2+ can perform the electrostatic shielding function and preserve the structural properties of the two RNA molecules necessary to keep the substrate and enzyme in appropriate conformations); Escherichia coli [Guerrier-Takada 1986]
- Mn2+ (Mn2+ can replace Mg2+); Homo sapiens [Kirsebom 2009]
- Mn2+ (Mn2+ can replace for Mg2+ in activation); Homo sapiens [Rossmanith 1998]
- Mn2+ (Mn2+ paramagnetic line broadening experiments reveal strong metal localization at residues corresponding to G378 and G379); Bacillus subtilis [Koutmou 2010b]
- Mn2+ (activates, two manganese ions are bound to the active site interacting with four conserved aspartate residues (D399A, D474A, D475A, and D493A) through both inner and outer sphere interactions); Arabidopsis thaliana [Howard 2015]
- Mn2+ (can promote catalysis); Escherichia coli [Altman 1989a]
- Mn2+ (can substitute for Mg2+, slightly lower activity); Bacteria, Bacillus subtilis, Homo sapiens, Saccharomyces cerevisiae [Xiao 2001]
- Mn2+ (effectively substitutes for Mg2+); Clostridium sporogenes [Roselli 1990]
- Mn2+ (rescues A67Rp- and A67Sp-phosphorothionate modified inactive enzyme at 5 mM completely and partially, respectively); Escherichia coli [Christian 2002a]
- Mn2+ (strict requirement for a divalent cation, Mg2+ or Mn2+); Salmonella enterica subsp. enterica serovar Typhimurium, Bacillus subtilis, Escherichia coli [Cech 1986]
- Mn2+ (substitution of Mg2+ by Mn2+ can result in miscleavage of the substrate containing a N(-1)/N(73) pair, better sulfur coordination compared to Mg2+); Bacillus subtilis, Escherichia coli [Harris 2003]
- Na+ (less effective in activation than K+); Homo sapiens, Gallus gallus [Doersen 1985, Bowman 1980]
- Na+ (monovalent cation required: Na+, K+ or NH4+); Homo sapiens [Koski 1976]
- Na+ (supports activity at 100-200 mM); Rattus norvegicus [Jayanthi 1992]
- NaCl (activates); Bacillus subtilis [Christian 2002b]
- NaCl (activates, best at 50 mM); Thermotoga maritima [Paul 2001a]
- NaCl (optimal concentration: 50 mM); Thermotoga maritima [Paul 2001b]
- NH4+; Homo sapiens, Escherichia coli [Pace 1990, Koski 1976]
- NH4+ (800 mM NH4Cl is required for optimal activity. (NH4)2SO4 is significantly more active than NH4Cl); Clostridium sporogenes [Roselli 1990]
- NH4+ (dependent on, the optimum is at 70 mM NH4Cl, when reactions are carried out at pH 7.5 and 37°C); Homo sapiens [Vourekas 2009]
- NH4+ (monovalent cation required, NH4+ is less effective than K+); Gallus gallus [Bowman 1980]
- NH4+ (monovalent cation required: Na+, K+ or NH4+. Optimal NH4+ concentration is 200 mM); Homo sapiens [Koski 1976]
- NH4+ (optimal activity at 0.3-1 M NH4Cl or KCl); Bacillus subtilis [Pace 1990]
- NH4+ (optimal activity in presence of 5 mM KCl or 10 mM NH4Cl); Dictyostelium discoideum [Stathopoulos 1995]
- NH4+ (optimal concentration for RNase P RNA activity is 3 M NH4Cl); Prochlorothrix hollandica [Fingerhut 1998]
- NH4+ (optimal concentration: 100-200 mM); Bacillus subtilis [Gardiner 1985]
- NH4+ (optimal concentration: 40-60 mM); Aspergillus nidulans [Lee 1996]
- NH4+ (stimulates activity of M1 RNA); Escherichia coli [Guerrier-Takada 1986]
- NH4+ (supports activity at 300 mM); Rattus norvegicus [Jayanthi 1992]
- NH4Cl (activates, best at 200-400 mM); Thermotoga maritima [Paul 2001a]
- NH4Cl (optimal concentration: 200-400 mM); Thermotoga maritima [Paul 2001b]
- Ni2+ (activates); Arabidopsis thaliana [Howard 2015]
- Ni2+ (changes the cleavage pattern); Bacillus subtilis, Escherichia coli [Harris 2003]
- Pb2+ (Pb2+ can replace Mg2+); Homo sapiens [Kirsebom 2009]
- Sr2+ (Mg2+, Ca2+, Sr2+, and, to a lesser extent, Mn2+ can perform the electrostatic shielding function and preserve the structural properties of the two RNA molecules necessary to keep the substrate and enzyme in appropriate conformations); Escherichia coli [Guerrier-Takada 1986]
- Zn2+ (Zn2+ can replace Mg2+); Homo sapiens [Kirsebom 2009]
- Zn2+ (Zn2+ is involved in inner-sphere interactions with the P4 helix mimic of RNase P, the bound Zn2+ exhibits six-coordinate geometry with an average Zn2+-O/N bond distance of 2.08 A); Bacillus subtilis [Koutmou 2010b]
- Zn2+ (bound by conserved residues. A putative zinc-finger-like structure is split in two separate motifs. The first motif (CxxC) contains two conserved cysteines upstream of the NYN domain at positions 344 and 347 for PRORP1, whereas the second motif involves a conserved histidine and a cysteine, downstream of the NYN domain, at positions 548 and 565, respectively. The downstream conserved motif has a stronger affinity for the metal than the upstream CxxC coordination element); Arabidopsis thaliana [Gobert 2013]

References:
[Altman 1989a] Altman, S. Ribonuclease P: an enzyme with a catalytic RNA subunit (1989), Adv. Enzymol. Relat. Areas Mol. Biol., 62, 1-36.
[Cech 1986] Cech, T.R.; Bass, B.L. Biological catalysis by RNA (1986), Annu. Rev. Biochem., 55, 599-629.
[Pace 1990] Pace, N.R.; Smith, D. Ribonuclease P: function and variation (1990), J. Biol. Chem., 265, 3587-3590.
[Guerrier-Takada 1986] Guerrier-Takada, C.; Haydock, K.; Allen, L.; Altman, S. Metal ion requirements and other aspects of the reaction catalyzed by M1 RNA, the RNA subunit of ribonuclease P from Escherichia coli (1986), Biochemistry, 25, 1509-1515.
[Gardiner 1985] Gardiner, K.J.; Marsh, T.L.; Pace, N.R. Ion dependence of the Bacillus subtilis RNase P reaction (1985), J. Biol. Chem., 260, 5415-5419.
[Guerrier-Takada 1983] Guerrier-Takada, C.; Gardiner, K.; Marsh, T.; Pace, N.; Altman, S. The RNA moiety of ribonuclease P is the catalytic subunit of the enzyme (1983), Cell, 35, 849-857.
[Robertson 1972] Robertson, H.D.; Altman, S.; Smith, J.D. Purification and properties of a specific Escherichia coli ribonuclease which cleaves a tyrosine transfer ribonucleic acid precursor (1972), J. Biol. Chem., 247, 5243-5251.
[Koski 1976] Koski, R.A.; Bothwell, A.L.M.; Altman, S. Identification of a ribonuclease P-like activity from human KB cells (1976), Cell, 9, 101-116.
[Kirsebom 1999] Kirsebom, L. Inhibition and other aspects of RNase P cleavage (1999), Nucleic Acids Symp. Ser., 41, 17-20.
[Kline 1981] Kline, L.; Nishikawa, S.; Soel, D. Partial purification of RNase P from Schizosaccharomyces pombe (1981), J. Biol. Chem., 256, 5058-5063.
[Doersen 1985] Doersen, C.J.; Guerrier-Takada, C.; Altman, S.; Attardi, G. Characterization of an RNase P activity from HeLa cell mitochondria. Comparison with the cytosol RNase P activity (1985), J. Biol. Chem., 260, 5942-5949.
[Bowman 1980] Bowman, E.J.; Altman, S. Identification of ribonuclease P activity from chick embryos (1980), Biochim. Biophys. Acta, 613, 439-447.
[Lawrence 1987] Lawrence, N.; Wesolowski, D.; Gold, H.; Bartkiewicz, M.; Guerrier-Takada, C.; McClain, W.H.; Altman, S. Characteristics of ribonuclease P from various organisms (1987), Cold Spring Harbor Symp. Quant. Biol., 52, 233-238.
[Jayanthi 1992] Jayanthi, G.P.; van Tuyle, G.C. Characterization of ribonuclease P isolated from rat liver cytosol (1992), Arch. Biochem. Biophys., 296, 264-270.
[Roselli 1990] Roselli, D.M.; Marsh, T.L. Purification and characterization of RNase P from Clostridium sporogenes (1990), Mol. Microbiol., 4, 1393-1400.
[Lee 1996] Lee, Y.C.; Lee, B.J.; Hwang, D.S.; Kang, H.S. Purification and characterization of mitochondrial ribonuclease P from Aspergillus nidulans (1996), Eur. J. Biochem., 235, 289-296.
[Stathopoulos 1995] Stathopoulos, C.; Kalpaxis, D.L.; Drainas, D. Partial purification and characterization of RNase P from Dictyostelium discoideum (1995), Eur. J. Biochem., 228, 976-980.
[Andrews 1999] Andrews, A.J.; Brown, J.W. The partial purification of Methanococcus jannaschii RNase P holoenzyme (1999), Nucleic Acids Symp. Ser., 41, 60-62.
[Rossmanith 1998] Rossmanith, W.; Karwan, R.M. Characterization of human mitochondrial RNase P: novel aspects in tRNA processing (1998), Biochem. Biophys. Res. Commun., 247, 234-241.
[Fingerhut 1998] Fingerhut, C.; Schoen, A. Sequence and functional characterization of RNase P RNA from the chl alb containing cyanobacterium Prochlorothrix hollandica (1998), FEBS Lett., 428, 161-164.
[Xiao 2002] Xiao, S.; Scott, F.; Fierke, C.A.; Engelke, D.R. Eukaryotic ribonuclease P: a plurality of ribonucleoprotein enzymes (2002), Annu. Rev. Biochem., 71, 165-189.
[Andrews 2001] Andrews, A.J.; Hall, T.A.; Brown, J.W. Characterization of RNase P holoenzymes from Methanococcus jannaschii and Methanothermobacter thermoautotrophicus (2001), Biol. Chem., 382, 1171-1177.
[Ando 2002] Ando, T.; Tanaka, T.; Hori, Y.; Kikuchi, Y. Kinetics of hyperprocessing reaction of human tyrosine tRNA by ribonuclease P ribozyme from Escherichia coli (2002), Biosci. Biotechnol. Biochem., 66, 1967-1971.
[Ando 2003] Ando, T.; Tanaka, T.; Kikuchi, Y. Comparative analyses of hairpin substrate recognition by Escherichia coli and Bacillus subtilis ribonuclease P ribozymes (2003), Biosci. Biotechnol. Biochem., 67, 1825-1827.
[Kurz 2000] Kurz, J.C.; Fierke, C.A. Ribonuclease P: a ribonucleoprotein enzyme (2000), Curr. Opin. Chem. Biol., 4, 553-558.
[Harris 2003] Harris, M.E.; Christian, E.L. Recent insights into the structure and function of the ribonucleoprotein enzyme ribonuclease P (2003), Curr. Opin. Struct. Biol., 13, 325-333.
[Christian 2002a] Christian, E.L.; Kaye, N.M.; Harris, M.E. Evidence for a polynuclear metal ion binding site in the catalytic domain of ribonuclease P RNA (2002), EMBO J., 21, 2253-2262.
[Gopalan 2002] Gopalan, V.; Vioque, A.; Altman, S. RNase P: variations and uses (2002), J. Biol. Chem., 277, 6759-6762.
[Xiao 2001] Xiao, S.; Houser-Scott, F.; Engelke, D.R. Eukaryotic ribonuclease P: increased complexity to cope with the nuclear pre-tRNA pathway (2001), J. Cell. Physiol., 187, 11-20.
[Christian 2002b] Christian, E.L.; Zahler, N.H.; Kaye, N.M.; Harris, M.E. Analysis of substrate recognition by the ribonucleoprotein endonuclease RNase P (2002), Methods, 28, 307-322.
[Salavati 2001] Salavati, R.; Panigrahi, A.K.; Stuart, K.D. Mitochondrial ribonuclease P activity of Trypanosoma brucei (2001), Mol. Biochem. Parasitol., 115, 109-117.
[Mann 2003] Mann, H.; Ben-asouli, Y.; Schein, A.; Moussa, S.; Jarrous, N. Eukaryotic RNase P: role of RNA and protein subunits of a primordial catalytic ribonucleoprotein in RNA-based catalysis (2003), Mol. Cell, 12, 925-935.
[Paul 2001a] Paul, R.; Lazarev, D.; Altman, S. Characterization of RNase P from Thermotoga maritima (2001), Nucleic Acids Res., 29, 880-885.
[Thomas 2000a] Thomas, B.C.; Li, X.; Gegenheimer, P. Chloroplast ribonuclease P does not utilize the ribozyme-type pre-tRNA cleavage mechanism (2000), RNA, 6, 545-553.
[Thomas 2000b] Thomas, B.C.; Chamberlain, J.; Engelke, D.R.; Gegenheimer, P. Evidence for an RNA-based catalytic mechanism in eukaryotic nuclear ribonuclease P (2000), RNA, 6, 554-562.
[Tanaka 2004] Tanaka, T.; Ando, T.; Haga, S.; Kikuchi, Y. Examining the bases of the J3/4 domain of Escherichia coli ribonuclease P (2004), Biosci. Biotechnol. Biochem., 68, 1388-1392.
[Sharin 2005] Sharin, E.; Schein, A.; Mann, H.; Ben-Asouli, Y.; Jarrous, N. RNase P: role of distinct protein cofactors in tRNA substrate recognition and RNA-based catalysis (2005), Nucleic Acids Res., 33, 5120-5132.
[Marszalkowski 2008] Marszalkowski, M.; Willkomm, D.K.; Hartmann, R.K. 5-End maturation of tRNA in Aquifex aeolicus (2008), Biol. Chem., 389, 395 - 403.
[Darr 1990] Darr, S.C.; Pace, B.; Pace, N.R. Characterization of ribonuclease P from the archaebacterium Sulfolobus solfataricus. (1990), J. Biol. Chem., 265, 12927-12932.
[Braennvall 2007] Braennvall, M.; Kikovska, E.; Wu, S.; Kirsebom, L.A. Evidence for induced fit in bacterial RNase P RNA-mediated cleavage (2007), J. Mol. Biol., 372, 1149-1164.
[Altman 2007] Altman, S. A view of RNase P (2007), Mol. Biosyst., 3, 604-607.
[Kawamoto 2008] Kawamoto, S.A.; Sudhahar, C.G.; Hatfield, C.L.; Sun, J.; Behrman, E.J.; Gopalan, V. Studies on the mechanism of inhibition of bacterial ribonuclease P by aminoglycoside derivatives (2008), Nucleic Acids Res., 36, 697-704.
[Tsai 2006] Tsai, H.Y.; Pulukkunat, D.K.; Woznick, W.K.; Gopalan, V. Functional reconstitution and characterization of Pyrococcus furiosus RNase P (2006), Proc. Natl. Acad. Sci. USA, 103, 16147-16152.
[Berchanski 2008] Berchanski, A.; Lapidot, A. Bacterial RNase P RNA is a drug target for aminoglycoside-arginine conjugates (2008), Bioconjug. Chem., 19, 1896-1906.
[Vourekas 2009] Vourekas, A.; Vryzaki, E.; Toumpeki, C.; Stamatopoulou, V.; Monastirli, A.; Tsambaos, D.; Drainas, D. Partial purification and characterization of RNase P from human peripheral lymphocytes (2009), Exp. Dermatol., 18, 130-133.
[Kirsebom 2009] Kirsebom, L.A.; Trobro, S. RNase P RNA-mediated cleavage (2009), IUBMB Life, 61, 189-200.
[Suwa 2009] Suwa, S.; Nagai, Y.; Fujimoto, A.; Kikuchi, Y.; Tanaka, T. Analysis on substrate specificity of Escherichia coli ribonuclease P using shape variants of pre-tRNA: proposal of subsites model for substrate shape recognition (2009), J. Biochem., 145, 151-160.
[Cuzic 2008] Cuzic, S.; Heidemann, K.A.; Woehnert, J.; Hartmann, R.K. Escherichia coli RNase P RNA: substrate ribose modifications at G+1, but not nucleotide -1/+73 base pairing, affect the transition state for cleavage chemistry (2008), J. Mol. Biol., 379, 1-8.
[Li 2009] Li, D.; Willkomm, D.K.; Hartmann, R.K. Minor changes largely restore catalytic activity of archaeal RNase P RNA from Methanothermobacter thermoautotrophicus (2009), Nucleic Acids Res., 37, 231-242.
[Fujimoto 2008] Fujimoto, A.; Suwa, S.; Nagai, Y.; Kikuchi, Y.; Tanaka, T. Subsites for substrate recognition by bacterial ribonuclease P (2008), Nucleic Acids Symp. Ser., 52, 207-208.
[Hsieh 2009a] Hsieh, J.; Walker, S.C.; Fierke, C.A.; Engelke, D.R. Pre-tRNA turnover catalyzed by the yeast nuclear RNase P holoenzyme is limited by product release (2009), RNA, 15, 224-234.
[Kazantsev 2009] Kazantsev, A.V.; Krivenko, A.A.; Pace, N.R. Mapping metal-binding sites in the catalytic domain of bacterial RNase P RNA (2009), RNA, 15, 266-276.
[Perederina 2010] Perederina, A.; Esakova, O.; Quan, C.; Khanova, E.; Krasilnikov, A.S. Crystallization and preliminary X-ray diffraction analysis of the P3 RNA domain of yeast ribonuclease MRP in a complex with RNase P/MRP protein components Pop6 and Pop7 (2010), Acta Crystallogr. Sect. F, 66, 76-80.
[Li 2010] Li, D.; Meyer, M.H.; Willkomm, D.K.; Keusgen, M.; Hartmann, R.K. Analysis of bacterial RNase P RNA and protein interaction by a magnetic biosensor technique (2010), Biochimie, 92, 772-778.
[Honda 2010] Honda, T.; Hara, T.; Nan, J.; Zhang, X.; Kimura, M. Archaeal homologs of human RNase P protein pairs Pop5 with Rpp30 and Rpp21 with Rpp29 work on distinct functional domains of the RNA subunit (2010), Biosci. Biotechnol. Biochem., 74, 266-273.
[Koutmou 2010a] Koutmou, K.S.; Zahler, N.H.; Kurz, J.C.; Campbell, F.E.; Harris, M.E.; Fierke, C.A. Protein-precursor tRNA contact leads to sequence-specific recognition of 5 leaders by bacterial ribonuclease P (2010), J. Mol. Biol., 396, 195-208.
[McClain 2010a] McClain, W.H.; Lai, L.B.; Gopalan, V. Trials, travails and triumphs: an account of RNA catalysis in RNase P (2010), J. Mol. Biol., 397, 627-646.
[Holzmann 2009] Holzmann, J.; Rossmanith, W. tRNA recognition, processing, and disease: hypotheses around an unorthodox type of RNase P in human mitochondria (2009), Mitochondrion, 9, 284-288.
[Cuzic-Feltens 2009] Cuzic-Feltens, S.; Weber, M.H.; Hartmann, R.K. Investigation of catalysis by bacterial RNase P via LNA and other modifications at the scissile phosphodiester (2009), Nucleic Acids Res., 37, 7638-7653.
[Koutmou 2010b] Koutmou, K.S.; Casiano-Negroni, A.; Getz, M.M.; Pazicni, S.; Andrews, A.J.; Penner-Hahn, J.E.; Al-Hashimi, H.M.; Fierke, C.A. NMR and XAS reveal an inner-sphere metal binding site in the P4 helix of the metallo-ribozyme ribonuclease P (2010), Proc. Natl. Acad. Sci. USA, 107, 2479-2484.
[Hsieh 2009b] Hsieh, J.; Fierke, C.A. Conformational change in the Bacillus subtilis RNase P holoenzyme-pre-tRNA complex enhances substrate affinity and limits cleavage rate (2009), RNA, 15, 1565-1577.
[Stamatopoulou 2010] Stamatopoulou, V.; Toumpeki, C.; Tzakos, A.; Vourekas, A.; Drainas, D. Domain architecture of the DRpp29 protein and its interaction with the RNA subunit of Dictyostelium discoideum RNase P (2010), Biochemistry, 49, 10714-10727.
[Hara 2011] Hara, T.; Terada, A.; Yamaguchi, H.; Nakashima, T.; Kakuta, Y.; Kimura, M. The contribution of peripheral stem-loops to the catalytic activity of archaeal RNase P RNA from Pyrococcus horikoshii OT3 (2011), Biosci. Biotechnol. Biochem., 75, 816-819.
[Hsieh 2010] Hsieh, J.; Koutmou, K.S.; Rueda, D.; Koutmos, M.; Walter, N.G.; Fierke, C.A. A divalent cation stabilizes the active conformation of the B. subtilis RNase P x pre-tRNA complex: a role for an inner-sphere metal ion in RNase P (2010), J. Mol. Biol., 400, 38-51.
[Lai 2011] Lai, L.B.; Bernal-Bayard, P.; Mohannath, G.; Lai, S.M.; Gopalan, V.; Vioque, A. A functional RNase P protein subunit of bacterial origin in some eukaryotes (2011), Mol. Genet. Genomics, 286, 359-369.
[Sinapah 2011] Sinapah, S.; Wu, S.; Chen, Y.; Pettersson, B.M.; Gopalan, V.; Kirsebom, L.A. Cleavage of model substrates by archaeal RNase P: role of protein cofactors in cleavage-site selection (2011), Nucleic Acids Res., 39, 1105-1116.
[McClain 2010b] McClain, W. Discovery of a mini-RNase P in archaea (2010), Proc. Natl. Acad. Sci. USA, 107, 22371-22372.
[Koutmou 2011] Koutmou, K.S.; Day-Storms, J.J.; Fierke, C.A. The RNR motif of B. subtilis RNase P protein interacts with both PRNA and pre-tRNA to stabilize an active conformer (2011), RNA, 17, 1225-1235.
[Terada 2007] Terada, A.; Yoshida, T.; Kimura, M. Identification of nucleotide residues essential for RNase P activity from the hyperthermophilic archaeon Pyrococcus horikoshii OT3 (2007), Biosci. Biotechnol. Biochem., 71, 1940-1945.
[Yandek 2013] Yandek, L.E.; Lin, H.C.; Harris, M.E. Alternative substrate kinetics of Escherichia coli ribonuclease P: determination of relative rate constants by internal competition (2013), J. Biol. Chem., 288, 8342-8354.
[Wu 2012] Wu, S.; Kikovska, E.; Lindell, M.; Kirsebom, L.A. Cleavage mediated by the catalytic domain of bacterial RNase P RNA (2012), J. Mol. Biol., 422, 204-214.
[Singh 2013] Singh, A.; Chand, D.; Pattanayak, D. Purification and characterization of potato ribonuclease P (2013), J. Plant Biochem. Biotechnol., 22, 425-433.
[Bai 2012] Bai, Y.; Sunkara, N.; Liu, F. Targeting mRNAs by engineered sequence-specific RNase P ribozymes (2012), Methods Mol. Biol., 848, 357-368.
[Goessringer 2012] Goessringer, M.; Helmecke, D.; Hartmann, R.K. Characterization of RNase P RNA activity (2012), Methods Mol. Biol., 848, 61-72.
[Gobert 2013] Gobert, A.; Pinker, F.; Fuchsbauer, O.; Gutmann, B.; Boutin, R.; Roblin, P.; Sauter, C.; Giege, P. Structural insights into protein-only RNase P complexed with tRNA (2013), Nat. Commun., 4, 1353-1360.
[Reiter 2012] Reiter, N.J.; Osterman, A.K.; Mondragon, A. The bacterial ribonuclease P holoenzyme requires specific, conserved residues for efficient catalysis and substrate positioning (2012), Nucleic Acids Res., 40, 10384-10393.
[Zeng 2012] Zeng, W.; Chen, Y.C.; Bai, Y.; Trang, P.; Vu, G.P.; Lu, S.; Wu, J.; Liu, F. Effective inhibition of human immunodeficiency virus 1 replication by engineered RNase P ribozyme (2012), PLoS ONE, 7, e51855.
[Jiang 2012] Jiang, X.; Chen, Y.C.; Gong, H.; Trang, P.; Lu, S.; Liu, F. Ribonuclease P-mediated inhibition of human cytomegalovirus gene expression and replication induced by engineered external guide sequences (2012), RNA Biol., 9, 1186-1195.
[Paul 2001b] Paul, R.; Lazarevand, D.; Altman, S. Characterization of RNase P from Thermotoga maritima (2001), Nucleic Acids Res., 29, 880-885 .
[Singh 2016] Singh, A.; Ramteke, A.K.; Afroz, T.; Batra, J.K. Insight into the role of histidine in RNR motif of protein component of RNase P of M. tuberculosis in catalysis (2016), IUBMB Life, 68, 178-189 .
[Howard 2015] Howard, M.J.; Klemm, B.P.; Fierke, C.A. Mechanistic Studies Reveal Similar Catalytic Strategies for Phosphodiester Bond Hydrolysis by Protein-only and RNA-dependent Ribonuclease P (2015), J. Biol. Chem., 290, 13454-13464 .